Hepatic SHP, decreased leads to Activated, LXR
Key event relationship 3796, AOP-Wiki
Upstream event: Hepatic SHP, decreased
Downstream event: Activated, LXR

Part of:
- NFE2/Nrf2 repression to steatosis (AOP 232)